Organism: Homo sapiens

Regulation collected from pathway and interaction resources:
- AR (Androgen receptor) regulates transcription of [this gene product] [HTRIdb; PMID 20610535]
- Binding partners, no direction known: ASCC2 [HPRD, SPIKE; PMID 16169070]

Intercellular roles and location: adhesion, cell adhesion, cell surface, intracellular, plasma membrane, plasma membrane transmembrane, transmembrane, transmembrane predicted

Target: IGSF9
Identifier: Q9P2J2
Protein name: Protein turtle homolog A